Curated chemical-gene interactions, Comparative Toxicogenomics Database
Organism: Homo sapiens

Interactions in context:
- the compound binds to and results in decreased activity of ESR1 protein (PMID 17115070)
- the compound binds to and results in decreased activity of ESR2 protein (PMID 17115070)

Compound: Y134 compound (MeSH C518540)
